Text mining of the figure suggests these Homo sapiens genes: APCS, CD4, IFNG, TNF, BCR, PREB
Text mining of the figure suggests these Mus musculus genes: Apcs, Cd4, dp, Ifng, Tnf, Bcr, Preb

Caption: Visualization of selected immunophysiological consequences of pERK1/2 signaling in different immune cell types. APC, antigen-presenting cell; ATP, adenosine triphosphate; BCR, B cell receptor, DAMPs, damage-associated molecular patterns; DC, dendritic cell; DP thymocytes, double positive (CD4+CD8+) thymocytes; IL, interleukin; IFN, interferon; M-CSF, macrophage colony-stimulating factor; NK, natural killer; NKT, natural killer T; PAMPs, pathogen-associated molecular patterns; ROS, reactive oxygen species; TCR, T cell receptor; TLR, Toll-like receptor; TNF, tumor-necrosis factor.
Paper: Onco-immunomodulatory properties of pharmacological interference with RAS-RAF-MEK-ERK pathway hyperactivation. Thomas Yul Avery, et al. Front Oncol. 2022;12:931774. PMC9363660, F1
Pathway figure: Onco-immunomodulatory properties of pharmacological interference with RAS-RAF-MEK-ERK pathway hyperactivation
